Pathway: glycine biosynthesis
Organism: Methanosarcina barkeri (strain Fusaro / DSM 804)

Class: Amino-acid biosynthesis

Sub-pathway: glycine from L-serine
Step 1 of 1: Serine hydroxymethyltransferase, gene glyA (Mbar_A2316), UniProt Q46A52, EC 2.1.2.1
  (6R)-5,10-methylene-5,6,7,8-tetrahydrofolate + glycine + H2O = (6S)-5,6,7,8-tetrahydrofolate + L-serine [RHEA:15481] PMID:15349715
  Cofactors: pyridoxal 5'-phosphate
  Location: Cytoplasm
  Evidence for the pathway: by sequence model
